Quercetin
Bos taurus, Comparative Toxicogenomics Database, MeSH D011794

Quercetin results in increased expression of protein modified form:
- MAPK1, MAPK3, PRKAR2A (PMID 22488414)

Quercetin binds to protein:
- ALB (PMID 21150826)

Quercetin results in increased phosphorylation of protein:
- NOS3 (PMID 22488414)

Quercetin results in increased expression of mRNA:
- TNF (PMID 26752173)

Interactions in context:
- Quercetin inhibits the reaction [perhydroxyl radical results in decreased activity of ALPI protein] (PMID 17705259)
- Quercetin inhibits the reaction [Reactive Oxygen Species results in decreased activity of ALPI protein] (PMID 17705259)
- Quercetin inhibits the reaction [Aflatoxin B1 results in decreased expression of GSTA1 mRNA] (PMID 30849473)
- Quercetin inhibits the reaction [IL6 protein results in increased phosphorylation of STAT3 protein] (PMID 16150460)
- Quercetin inhibits the reaction [[[LPO protein co-treated with Hydrogen Peroxide] results in increased oxidation of Acrylonitrile] which results in increased chemical synthesis of Cyanides] (PMID 19825401)
- Quercetin inhibits the reaction [VEGFA protein results in increased phosphorylation of MAPK1 protein] (PMID 16611395)
- Quercetin inhibits the reaction [VEGFA protein results in increased phosphorylation of MAPK3 protein] (PMID 16611395)
- N-(2-(4-bromocinnamylamino)ethyl)-5-isoquinolinesulfonamide inhibits the reaction [Quercetin results in increased phosphorylation of NOS3 protein] (PMID 22488414)

Effects on cell and tissue processes:
- Quercetin results in increased activation of protein kinase B activity, in Aorta, Endothelial Cells, Cells, Cultured (PMID 22488414)
- Quercetin results in decreased ATP hydrolysis activity, in Retina, Rod Cell Outer Segment (PMID 25917043)
- Quercetin results in increased cAMP biosynthetic process, in Aorta, Endothelial Cells, Cells, Cultured (PMID 22488414)
- Quercetin promotes the reaction [Adenosine Diphosphate results in decreased cellular respiration], in Retina, Rod Cell Outer Segment (PMID 25917043)
- [Quercetin co-treated with Aflatoxin B1] affects glutathione biosynthetic process, in Mammary Glands, Animal, Epithelial Cells, Cell Line (PMID 30849473)
- Quercetin results in increased positive regulation of nitric oxide biosynthetic process, in Aorta, Endothelial Cells, Cells, Cultured (PMID 22488414)
- CAT protein inhibits the reaction [Quercetin results in increased sperm capacitation], in Spermatozoa (PMID 16105676)
- diphenyleneiodonium inhibits the reaction [Quercetin results in increased sperm capacitation], in Spermatozoa (PMID 16105676)
- Quercetin results in increased sperm capacitation, in Spermatozoa (PMID 16105676)
